DSF against renal fibrosis via inhibition of PIK3/Akt/mTOR signaling pathway
Exploring disulfiram mechanisms in renal fibrosis: insights from biological data and computational approaches. Vishal S. Patil, et al. Front Pharmacol. 2025;16(NA). PMC11958968, F11

Proposed mechanism of DSF against renal fibrosis via inhibition of PIK3/Akt/mTOR signaling pathway. TGF-β activates the PI3K pathway, leading to the activation of Akt. Activated Akt then stimulates the mTOR pathway. mTOR signaling is involved in cell growth, proliferation, and survival, and its activation can contribute to fibrotic processes. TGF-β binding to its receptors leads to the phosphorylation of SMAD proteins. Phosphorylated SMADs form a complex and translocate to the nucleus, where they regulate the expression of fibrosis-related genes, contributing directly to renal fibrosis. DSF was found to interact stably with both PIK3CA/PIK3R1 and mTOR during 100 ns MD simulation

Possible Homo sapiens genes, matched automatically to the figure's text: SMAD4, SMAD3, MTOR, PTEN, PDK1, CDH2, CDH1
